Perfume
Homo sapiens, Comparative Toxicogenomics Database, MeSH D010476

Perfume results in increased expression of mRNA:
- BTN2A2, CALU, CCL13, CCL17, CCL18, CCL19, CCL20, CCL21, CCL22, CCL26, CCL5, CCR7, CD68, CFAP300, CLEC4G, CR1, CRLF2, CXCL10, CXCL11, CXCL8, CXCL9, CYP4Z2P, DAB2, DNASE1L3, ELMO1, FANCI, FCRLA, FGD2, FOXP3, FUCA2, GATA3, GLIPR1, IFNG, IGLJ3, IKBIP, IL10, IL12B, IL13, IL17A, IL1B, IL2, IL22, IL23A, IL2RA, IL31, IL32, IL4, IL5, IL6, IL7R, IL9, KDELR3, MAP7D3, MASP1, MX1, MYO5A, NTS, PDAP1, PI3, POC1A, POLE2, RAB32, RBP5, RNASE6, S100A7, S100A8, S100A9, SEPSECS, SGO2, SLFN1, SPI1, SSUH2, TBC1D31, TBX21, TCP11L1, TDRKH, TGFB1, TMEFF2, TNF, TNFRSF4, TNFSF4, VSIR (PMID 24768652)

Perfume results in decreased expression of mRNA:
- CADM1, IFNA1, IL17F, IL33, IL7, LCN2, RORC (PMID 24768652)

Interactions in context:
- CLDN1 gene SNP affects the susceptibility to Perfume (PMID 23136956)

Effects on cell and tissue processes:
- Perfume results in increased positive regulation of dendritic cell chemotaxis, in Skin (PMID 24768652)
- Perfume results in increased positive regulation of eosinophil extravasation, in Skin (PMID 24768652)
- Perfume results in increased positive regulation of T cell extravasation, in Skin (PMID 24768652)
- Perfume results in increased positive regulation of type 2 immune response, in Skin (PMID 24768652)
